Pathway figure: Proposed pathway in ΔhlmI/ΔORF15 mutant strain to generate (A) mono- and bis-methylated intermediates (including 3, 5, and 10) that have been characterized by MS and/or NMR, and (B) heterodimeric compound 6
Paper: A Backup Plan for Self-protection: S-Methylation of Holomycin Biosynthetic Intermediates in Streptomyces clavuligerus. Bo Li, et al. Chembiochem. ;13(17):2521-2526. PMC3573328, SF2

Caption: Proposed pathway in ΔhlmI/ΔORF15 mutant strain to generate (A) mono- and bis-methylated intermediates (including 3, 5, and 10) that have been characterized by MS and/or NMR, and (B) heterodimeric compound 6. SAM: S-adenosyl methionine.
